KPNA4: innate immunity interactions
Curated in InnateDB. Organism: Homo sapiens.

- KPNA4 physically interacts with IRF9 (physical interaction). gst pull down, PMID 15175343
- WAS interacts with KPNA4 (physical association). coimmunoprecipitation, epithelial cell, cervical carcinoma cell, PMID 24872192